Ctnna1: innate immunity interactions
Curated in InnateDB. Organism: Mus musculus.

Cdh5 interacts with Ctnna1 (physical association). coimmunoprecipitation, lung, PMID 24487320
Complex of 291 interactors (physical association; G3bp1 rna, Mug1 rna, Sepsecs rna, Kif24 rna, Rtn3 rna, Tmem210 rna, Bpifb5 rna, Bcas1 rna, Mamld1 rna, 4933411K16Rik rna, Mfge8 rna, Tead3 rna, Cope rna, P4htm rna, Dnttip1 rna, Rab11fip2 rna, Dnajc10 rna, Src rna, Fbxo28 rna, Fstl4 rna, Mrpl15 rna, Zc3h10 rna, Mob3b rna, Mt4 rna, Bdkrb1 rna, Hmox1 rna, 6030452D12Rik rna, Ubr3 rna, Ikbke rna, Ctnna1 rna, Dcaf7 rna, Kndc1 rna, Camk1g rna, Dcaf5 rna, Hira rna, Ranbp2 rna, Kpnb1 rna, Mink1 rna, BC025446 rna, 1700019G17Rik rna, Ddx17 rna, Taar9 rna, Pgf rna, Mapk8ip2 rna, Rps2 rna, Slc25a4 rna, Chid1 rna, Slc25a1 rna, Pycrl rna, Tmprss3 rna, Gm6460 rna, Draxin rna, Tnxb rna, Fus rna, Rangap1 rna, Stk17b rna, Gtpbp6 rna, Fgfr4 rna, Miox rna, 2310061C15Rik rna, Tnrc6c rna, Nlrc5 rna, Epn1 rna, Dlst rna, Neu1 rna, Asb13 rna, Rere rna, Luc7l2 rna, Srsf1 rna, Ccnc rna, Ebf4 rna, Chd4 rna, Mknk2 rna, Hadh rna, Scarf2 rna, 2310036O22Rik rna, Acsf2 rna, Cxcr4 rna, Ddi2 rna, Mtch2 rna, Zfp692 rna, Ifngr2 rna, March6 rna, Rundc3a rna, Snhg3 rna, Kpna2 rna, Sox15 rna, BC005537 rna, Hdac10 rna, Pcsk7 rna, Npm3 rna, Pfkl rna, Gabarap rna, Serpina10 rna, Ddx51 rna, Sdk2 rna, Csnk1g2 rna, Pi4ka rna, Rnf115 rna, Sumo3 rna, Gnpat rna, Masp2 rna, Tbrg4 rna, Vamp2 rna, Sdf2l1 rna, Alg9 rna, Cth rna, Parvg rna, Tssk5 rna, Sh3rf1 rna, Zranb2 rna, Sec24c rna, Recql5 rna, Psmd6 rna, Parl rna, Rsl24d1 rna, Rnf5 rna, Mdn1 rna, Rab4b rna, Rexo1 rna, Thumpd3 rna, Atp13a2 rna, Pou2af1 rna, Timm23 rna, Chd3 rna, Tmbim6 rna, Ifrd2 rna, Srsf5 rna, Gnas rna, Smg5 rna, Hnrnpab rna, Mal rna, Pex19 rna, Srpr rna, Rnf4 rna, Olfr1163 rna, Traf2 rna, Bap1 rna, Aspa rna, Shisa5 rna, Acaca rna, Ddx50 rna, Olfr684 rna, Rbx1 rna, Coq6 rna, Dtnb rna, Eif4g1 rna, Morc2a rna, Opn5 rna, Anapc2 rna, Lrrc33 rna, Rabggtb rna, Pdia6 rna, Tcf3 rna, Glt8d1 rna, Wdr61 rna, Inhbb rna, Adnp2 rna, Ilf3 rna, Ubp1 rna, Ranbp3 rna, R3hdm1 rna, Mcm7 rna, Xrn2 rna, Hiat1 rna, Mcm4 rna, Pa2g4 rna, P2rx4 rna, Dand5 rna, Slc29a1 rna, Elovl1 rna, Ccna2 rna, Rbm38 rna, Dtymk rna, Appbp2 rna, ORF61 rna, Mef2d rna, Mkrn1 rna, Tkt rna, Ddx49 rna, Dgkz rna, Amy1 rna, Nat10 rna, Ankzf1 rna, Cabin1 rna, Ptp4a2 rna, Lactb2 rna, Pml rna, Imp3 rna, Polr2d rna, Bst2 rna, Emd rna, 2010204K13Rik rna, D4Wsu53e rna, Lrrc71 rna, Rcl1 rna, Arhgap23 rna, Ahcy rna, Bhlhe40 rna, Cyb5r1 rna, Bag3 rna, Ivns1abp rna, Lphn1 rna, Ak2 rna, Spcs3 rna, Tug1 rna, Nedd8 rna, B4galt1 rna, Pitpnm2 rna, 2410001C21Rik rna, Actc1 rna, Rasal1 rna, Rnf123 rna, TDPOZ1 rna, 1300001I01Rik rna, Xrcc6bp1 rna, Rer1 rna, Cyb5b rna, Pcnp rna, Stmn1 rna, Nup62 rna, Gna11 rna, Ncapd2 rna, Dpp7 rna, Vipas39 rna, Arfgap1 rna, Cd72 rna, Mll2 rna, Klhdc2 rna, Mll3 rna, Rmnd1 rna, 2810008D09Rik rna, Wdr77 rna, Slc35c2 rna, Tlk2 rna, Pdcd6 rna, Irf3 rna, Rgl2 rna, Rrnad1 rna, Clk1 rna, BC005624 rna, Zcchc17 rna, Fermt3 rna, Dync1li1 rna, Ing4 rna, Ace rna, Mettl22 rna, Tef rna, Dnaja3 rna, Pafah1b3 rna, Pdcd11 rna, Atp2a1 rna, Sall1 rna, Ctsa rna, Atg4d rna, Rbm6 rna, Slc25a12 rna, Psmb7 rna, Dctn2 rna, Ino80 rna, Chtop rna, Fbxl3 rna, Bmi1 rna, Csnk1d rna, Arl1 rna, Clcn4-2 rna, Tuba3a rna, Oxct1 rna, Trim25 rna, Tbc1d23 rna, Pnp rna, Mbtd1 rna, Trim11 rna, Akt3 rna, Kif1c rna, Prpsap1 rna, Smap2 rna, Larp1 rna, Olfr456 rna, Supt4h1 rna, Spata2 rna, Uhrf1bp1l rna, Sae1 rna). rna immunoprecipitation, B cell, spleen, PMID 23553835
Complex of 3 interactors (physical interaction). gst pull down, PMID 16325582; coimmunoprecipitation, fibroblast, connective tissue, PMID 10473551
Ctnna1 physically interacts with Tjp1 (physical interaction). anti tag coimmunoprecipitation, fibroblast, connective tissue, PMID 9214391; gst pull down, epithelial cell, ovary, PMID 9214391; affinity chromatography technology, PMID 10026224
Ctnnb1 physically interacts with Ctnna1 (physical interaction). x-ray crystallography, PMID 10882138; affinity chromatography technology, PMID 10473551; two hybrid, PMID 17113272
Eed interacts with Ctnna1 (physical association). coimmunoprecipitation, stem cell, embryo, PMID 24457600; affinity chromatography technology, PMID 24457600
JUP physically interacts with Ctnna1 (physical interaction). far western blotting, PMID 8749329